# S1a-S3x:*-S3x:C1c-C1y; S2a-S3x:C1b+*-*+S3x:C1b-C1x
KEGG reaction class RC00929 (atom-type changes at the reaction centre, the different atoms and the matched atoms)

Substrate-product pairs
  [Protein]-S8-aminomethyldihydrolipoyllysine / Lipoylprotein

Reactions
  Glycine + Lipoylprotein <=> [Protein]-S8-aminomethyldihydrolipoyllysine + CO2 (R03425)

Pathways
  Glycine, serine and threonine metabolism (rn00260)
  Lipoic acid metabolism (rn00785)
  Metabolic pathways (rn01100)

Orthologs
  glycine cleavage system P protein (glycine dehydrogenase) [EC:1.4.4.2] (K00281)
  glycine cleavage system P protein (glycine dehydrogenase) subunit 1 [EC:1.4.4.2] (K00282)
  glycine cleavage system P protein (glycine dehydrogenase) subunit 2 [EC:1.4.4.2] (K00283)
